Subunit: AHCYL1
Organism: Homo sapiens

Complexes listed under this subunit:
AHCYL1 x2 [PDB; PDB:3mtg]
HT_DM_Cluster403: AGAP5, AHCYL1, AGAP9, AGAP6, AHCYL2, AGAP3, AGAP4, AGAP2, AGAP1 [Compleat; PMID 22036573]